Organism: Homo sapiens

Regulation collected from pathway and interaction resources:
AR (Androgen receptor) regulates transcription of [this gene product] [HTRIdb; PMID 20610535]
FOXP3 (Forkhead box protein P3) regulates transcription of [this gene product] [HTRIdb; PMID 20554955]

Intercellular roles and location: intracellular

Target: CFAP299
Identifier: Q6V702
Protein name: Cilia- and flagella-associated protein 299